Chorismate biosynthesis in Streptococcus uberis (strain ATCC BAA-854 / 0140J)

Class: Metabolic intermediate biosynthesis

Sub-pathway: chorismate from D-erythrose 4-phosphate and phosphoenolpyruvate
Step 4 of 7: Shikimate dehydrogenase (NADP(+)), gene aroE (SUB1362), UniProt B9DV19, EC 1.1.1.25
  shikimate + NADP(+) = 3-dehydroshikimate + NADPH + H(+) [RHEA:17737]
  Evidence for the pathway: by sequence model
Step 6 of 7: 3-phosphoshikimate 1-carboxyvinyltransferase, gene aroA (SUB1192), UniProt B9DSK8, EC 2.5.1.19
  3-phosphoshikimate + phosphoenolpyruvate => 5-O-(1-carboxyvinyl)-3-phosphoshikimate + phosphate [RHEA:21256]
  Location: Cytoplasm
  Function: Catalyzes the transfer of the enolpyruvyl moiety of phosphoenolpyruvate (PEP) to the 5-hydroxyl of shikimate-3-phosphate (S3P) to produce enolpyruvyl shikimate-3-phosphate and inorganic phosphate.
  Evidence for the pathway: by sequence model
Step 7 of 7: Chorismate synthase, gene aroC (SUB0717), UniProt B9DU46, EC 4.2.3.5
  5-O-(1-carboxyvinyl)-3-phosphoshikimate = chorismate + phosphate [RHEA:21020]
  Cofactors: FMNH2
  Function: Catalyzes the anti-1,4-elimination of the C-3 phosphate and the C-6 proR hydrogen from 5-enolpyruvylshikimate-3-phosphate (EPSP) to yield chorismate, which is the branch point compound that serves as the starting substrate for the three terminal pathways of aromatic amino acid biosynthesis. This reaction introduces a second double bond into the aromatic ring system.
  Evidence for the pathway: by sequence model
